UDP-N-acetyl-β-L-fucosamine biosynthesis

Organisms with evidence: Helicobacter pylori 26695, Pseudomonas aeruginosa, Vibrio cholerae O37
Source: MetaCyc
The source copy stores no step order; order and directions below are inferred from shared metabolites.

Identifier: PWY-7330
Synonyms: UDP-N-acetyl-β-L-fucosamine biosynthesis
Pathway class: UDP-sugar Biosynthesis
Part of: superpathway of UDP-N-acetylglucosamine-derived O-antigen building blocks biosynthesis
Expected taxonomic range: Bacteria

Reaction steps:
1. UDP-N-acetyl-α-D-glucosamine => UDP-2-acetamido-2,6-dideoxy-β-L-arabino-hex-4-ulose + H2O (EC 4.2.1.115; RXN-9998)
   enzyme: UDP-N-acetylglucosamine 4,6-dehydratase [Helicobacter pylori], encoded by pseB (HP_0840); cofactors: NADP+; inhibited by UDP-α-D-galactose
   enzyme: UDP-N-acetylglucosamine 4,6-dehydratase [Pseudomonas aeruginosa], encoded by wbjB (Q9KID0); cofactors: NADP+
   enzyme: UDP-N-acetylglucosamine 4,6-dehydratase [Vibrio cholerae O37], encoded by wbvB (Q8L348)
   enzyme: UDP-N-acetylglucosamine 4,6-dehydratase (configuration-inverting), encoded by pseB (A0A0A8J869)
2. UDP-2-acetamido-2,6-dideoxy-β-L-arabino-hex-4-ulose => UDP-2-acetamido-2,6-dideoxy-β-L-lyxo-4-hexulose (RXN-14759)
   enzyme: UDP-2-acetamido-2,6-dideoxy-β-L-arabino-hex-4-ulose 3-epimerase [Pseudomonas aeruginosa], encoded by wbjC (Q9KIC9)
   enzyme: UDP-2-acetamido-2,6-dideoxy-β-L-arabino-hex-4-ulose 3-epimerase [Vibrio cholerae O37], encoded by wbvR (Q8L347)
3. UDP-2-acetamido-2,6-dideoxy-β-L-lyxo-4-hexulose + NAD(P)H + H+ => UDP-N-acetyl-β-L-pneumosamine + NAD(P)+ (RXN-14760)
   enzyme: UDP-2-acetamido-2,6-dideoxy-β-L-talose dehydrogenase [Pseudomonas aeruginosa], encoded by wbjC (Q9KIC9)
4. UDP-N-acetyl-β-L-pneumosamine => UDP-N-acetyl-β-L-fucosamine (EC 5.1.3.28; RXN-14761)
   enzyme: UDP-2-acetamido-2,6-dideoxy-β-L-talose 2-epimerase [Pseudomonas aeruginosa], encoded by wbjD (GNQ48_13965)

Genes (6): pseB, wbjB, wbvB, wbjC, wbvR, wbjD
